Isoprenoid biosynthesis in eukaryotes
Rewiring and regulation of cross-compartmentalized metabolism in protists. Michael L. Ginger, et al. Philos Trans R Soc Lond B Biol Sci. 2010 Mar 12;365(1541):831-845. PMC2817232, Figure 2

Isoprenoid biosynthesis in eukaryotes. (a) Reactions required for classic MVA-dependent biosynthesis of IPP and DMAPP. Enzymes listed: 1. thiolase, 2. HMG-CoA synthase, 3. HMGR, 4. mevalonate kinase, 5. mevalonate phosphate dikinase, 6. diphosphomevalonate decarboxykinase, and 7. IPP isomerase. (b) The MEP pathway for isoprenoid biosynthesis; note how ispH catalyses synthesis of IPP and DMAPP.

Automatic matches of the figure's words to Homo sapiens gene names (unchecked): DDIT3, WDTC1, SLC25A1
